RasC-TorC2 pathway in D. discoideum
GO-CAM causal activity model. Organism: Dictyostelium discoideum.

Activities in causal order:
1. protein serine/threonine kinase activity, enabled by tor (part of TORC2 complex) [biological aspect of ancestor: GO_REF:0000033]
   part of: chemotaxis to cAMP [PMID 20493808]
   directly positively regulates (+) step 3 (pkbA protein serine/threonine kinase activity) [biological aspect of ancestor: GO_REF:0000033]; step 2 (pkgB protein serine/threonine kinase activity) [biological aspect of ancestor: GO_REF:0000033]

2. protein serine/threonine kinase activity, enabled by pkgB [direct assay: PMID 20493808]
   input: scaA [PMID 20493808]
   part of: chemotaxis to cAMP [PMID 20493808]
   is causally upstream of, negative effect (-) step 4 (scaA protein complex scaffold activity) [mutant phenotype: PMID 20493808]

3. protein serine/threonine kinase activity, enabled by pkbA [direct assay: PMID 20493808]
   input: scaA [PMID 20493808]
   part of: chemotaxis to cAMP [PMID 20493808]
   is causally upstream of, negative effect (-) step 4 (scaA protein complex scaffold activity) [mutant phenotype: PMID 20493808]

4. protein complex scaffold activity, enabled by scaA (part of Ras guanyl-nucleotide exchange factor complex) [mutant phenotype: PMID 20493808]
   part of: chemotaxis to cAMP [PMID 20493808]
   is constitutively upstream of step 5 (gefA guanyl-nucleotide exchange factor activity) [mutant phenotype: PMID 20493808]

5. guanyl-nucleotide exchange factor activity, enabled by gefA (part of Ras guanyl-nucleotide exchange factor complex) [mutant phenotype: PMID 20493808]
   part of: chemotaxis to cAMP [PMID 20493808]
   directly positively regulates (+) step 6 (rasC G protein activity) [mutant phenotype: PMID 20493808]

6. G protein activity, enabled by rasC [direct assay: PMID 20493808]
   part of: chemotaxis to cAMP [PMID 20493808]
   is causally upstream of, positive effect (+) step 1 (tor protein serine/threonine kinase activity) [direct assay: PMID 20493808]

Gene products: gefA, pkbA, pkgB, rasC, scaA, tor